# Dissimilatory sulfate reduction, sulfate => H2S
KEGG module M00596
Class: Pathway modules > Energy metabolism > Sulfur metabolism

Reaction steps:
1) Sulfate => Adenylyl sulfate. ATP + Sulfate <=> Diphosphate + Adenylyl sulfate (R00529, EC 2.7.7.4); catalysed by sulfate adenylyltransferase (sat, met3, K00958). Genes: budding yeast MET3.
2) Adenylyl sulfate => Sulfite. AMP + Sulfite + FAD <=> Adenylyl sulfate + FADH2 (R08553, EC 1.8.99.2); catalysed by adenylylsulfate reductase, subunit A (aprA, K00394), adenylylsulfate reductase, subunit B (aprB, K00395).
3) Sulfite => Protein-trisulfide. Protein-trisulfide + NAD+ + 3 H2O <=> Protein dithiol + Sulfite + NADH + H+ (R00861, EC 1.8.1.22); catalysed by dissimilatory sulfite reductase alpha subunit (dsrA, K11180), dissimilatory sulfite reductase beta subunit (dsrB, K11181), dissimilatory sulfite reductase flavoprotein subunit (dsrL, K27196).
4) Protein-trisulfide => Hydrogen sulfide. Hydrogen sulfide + Protein dithiol + 2 p-Benzoquinone <=> Protein-trisulfide + 2 Hydroquinone (R13227, EC 1.8.5.10); catalysed by [DsrC]-trisulfide reductase subunit M (dsrM, K27187), [DsrC]-trisulfide reductase subunit K (dsrK, K27188), [DsrC]-trisulfide reductase subunit J (dsrJ, K27189), [DsrC]-trisulfide reductase subunit O (dsrO, K27190), [DsrC]-trisulfide reductase subunit P (dsrP, K27191).

Required orthologs, block by block:
1) sulfate adenylyltransferase (sat, met3, K00958)
2) complex of adenylylsulfate reductase, subunit A (aprA, K00394) + adenylylsulfate reductase, subunit B (aprB, K00395)
3) complex of dissimilatory sulfite reductase alpha subunit (dsrA, K11180) + dissimilatory sulfite reductase beta subunit (dsrB, K11181) + optionally dissimilatory sulfite reductase flavoprotein subunit (dsrL, K27196)
4) complex of [DsrC]-trisulfide reductase subunit M (dsrM, K27187) + [DsrC]-trisulfide reductase subunit K (dsrK, K27188) + [DsrC]-trisulfide reductase subunit J (dsrJ, K27189) + [DsrC]-trisulfide reductase subunit O (dsrO, K27190) + [DsrC]-trisulfide reductase subunit P (dsrP, K27191)

Logical definition:
K00958 (K00394+K00395) (K11180+K11181-K27196) (K27187+K27188+K27189+K27190+K27191)

Pathways:
Sulfur metabolism (map00920)
Metabolic pathways (map01100)
Microbial metabolism in diverse environments (map01120)
Sulfur cycle (map01320)

References:
Grein F et al. Unifying concepts in anaerobic respiration: Insights from dissimilatory sulfur metabolism. Biochim Biophys Acta 1827:145-60 (2013) doi:10.1016/j.bbabio.2012.09.001
